Organism: Homo sapiens

Causal relations, from stimulus to outcome:
1. DNA_damage (stimulus) [extracellular] up-regulates the activity of CDKN2A (indirect).
  Evidence (PMID 25101116; Homo sapiens): ARF: a versatile DNA damage response ally at the crossroads of development and tumorigenesis. Alternative reading frame (ARF) is a tumor suppressor protein that senses oncogenic and other stressogenic signals. It can trigger p53-dependent and -independent responses with cell cycle arrest and apoptosis induction being the most prominent ones.
2. DNA_damage (stimulus) [extracellular] up-regulates ATR (indirect).
  Evidence (PMID 21034966; Homo sapiens): the ATM-Chk2 and ATR-Chk1 pathways, which are activated by DNA double-strand breaks (DSBs) and single-stranded DNA respectively.
3. DNA_damage (stimulus) [extracellular] up-regulates ATM (indirect).
  Evidence (PMID 21034966; Homo sapiens): the ATM-Chk2 and ATR-Chk1 pathways, which are activated by DNA double-strand breaks (DSBs) and single-stranded DNA respectively.
4. GFs (stimulus) [extracellular] up-regulates the activity of AKT (protein family) (indirect).
  Evidence (PMID 23300340; Homo sapiens): Akt normally resides in the cytosol under serum-starved conditions, but translocates to the plasma membrane where it is subsequently phosphorylated and activated in response to growth factor treatment. Phosphorylation of Akt at Thr308 by phosphoinositide-dependent kinase-1 (PDK1) and at Ser473 by mammalian target of rapamycin (mTOR) complex 2 (mTORC2) is required for full Akt activation
5. ATM (Serine-protein kinase ATM) down-regulates the activity of AKT (protein family) (indirect).
  Evidence (PMID 18534819; Homo sapiens, muscle): The decreased atm expression suggests that atm is involved in the development of insulin resistance through down-regulation of akt activity.
6. ATM down-regulates the activity of MDM2 by phosphorylation at Ser429 (KEESVESsLPLNAIE), Ser395 (SQESEDYsQPSTSSS), Ser386 (DDKITQAsQSQESED).
  Evidence (PMID 19816404; Homo sapiens, HEK-293 cell): These data indicate that atm is responsible for directly phosphorylating s386 and s429 after dna damagemdm2 phosphorylation inhibits p53 poly ubiquitination
  Evidence (PMID 11331603; Homo sapiens, NCI-H1299 cell): Atm phosphorylates mdm2 on s395 in vitro. Moreover, s395 appears to be phosphorylated in an atm-dependent manner in vivo the precise mechanism through which s395 phosphorylation attenuates mdm2 function is unclear.
  Evidence (PMID 12383858; in vitro): Dephosphorylation stabilizes mdm2 and increases its affinity for p53, inducing p53 degredation. ;phosphorylated s260 and s395 ands260d and s395d mutant peptides inhibited binding of binding of a specific monoclonal antibody raised to mdm2. Phosphorylation of mdm2 regulates p53 degradation.
  Evidence (PMID 17936559; Homo sapiens, SAOS-2 cell): Dephosphorylation stabilizes mdm2 and increases its affinity for p53, inducing p53 degredation. ;phosphorylated s260 and s395 ands260d and s395d mutant peptides inhibited binding of binding of a specific monoclonal antibody raised to mdm2. Phosphorylation of mdm2 regulates p53 degradation.
7. ATM up-regulates the activity of CHEK2 by phosphorylation at Thr26 (SQPHGSVtQSQGSSS), Ser28 (PHGSVTQsQGSSSQS), Ser50 (TSTMPNSsQSSHSSS), Ser35 (SQGSSSQsQGISSSS), Ser19 (SHGSSACsQPHGSVT), Ser33 (TQSQGSSsQSQGISS), Thr68 (SSLETVStQELYSIP).
  Evidence (PMID 12024051; Homo sapiens, HEK-293 cell): We show here that autophosphorylation of chk2 produced in a cell-free system requires trans phosphorylation by a wortmannin-sensitive kinase, probably atm or atr
  Evidence (PMID 10973490; Homo sapiens, HEK-293 cell): Phosphorylation and activation of chk2 are ataxia telangiectasia-mutated (atm) dependent in response to irser28 was also found to be phosphorylated in an atm-dependent manner
  Evidence (PMID 10973490; Homo sapiens, HEK-293 cell): Phosphorylation and activation of chk2 are ataxia telangiectasia-mutated (atm) dependent in response to iratm- and rad3-related also phosphorylates thr68 in addition to thr26 and ser50, which are not phosphorylated to a significant extent by atm in vitro.
  Evidence (PMID 10973490; Homo sapiens, HEK-293 cell): Phosphorylation and activation of chk2 are ataxia telangiectasia-mutated (atm) dependent in response to ir
  Evidence (PMID 10973490; Homo sapiens, HEK-293 cell): Here we show that in vitro, atm phosphorylates the ser-gln/thr-gln (sq/tq) cluster domain (scd) on chk2, which contains seven sq/tq motifs, and thr68 is the major in vitro phosphorylation site by atm. Atm predominantly phosphorylates chk2 at thr68, promoting homodimerization and activation via intramolecular trans-autophosphorylation at thr383/387.
8. ATR (Serine/threonine-protein kinase ATR) down-regulates the activity of MDM2 by phosphorylation at Ser407 (SSSIIYSsQEDVKEF).
  Evidence (PMID 14654783; Homo sapiens, NCI-H1299 cell): We found that a major kinase responsible for s407 phosphorylation is atrs407 phosphorylation of mdm2 by atr reduces mdm2-dependent export of p53 from nuclei to cytoplasm.
9. ATR up-regulates the activity of CHEK2 by phosphorylation at Thr68 (SSLETVStQELYSIP).
  Evidence (PMID 10973490; Homo sapiens, HEK-293 cell): Atm- and rad3-related also phosphorylates thr68 in addition to thr26 and ser50, which are not phosphorylated to a significant extent by atm in vitro.Substitution of thr68 with ala reduced the extent of phosphorylation and activation of chk2 in response to ir
10. CDKN2A (Tumor suppressor ARF) stabilizes TP53 [nuclear factor] (indirect).
  Evidence (PMID 12091906; Homo sapiens): P14/p19 ARF functions by antagonizing MDM2 and thereby stabilizing p53 (refs. 17,18). Thus, loss of p14/p19ARF impairs p53-mediated growth arrest and/or apoptosis in response to activated oncogenes
11. AKT (protein family: AKT1, AKT2, AKT3) down-regulates the activity of CDKN1B by phosphorylation at Thr198 (PGLRRRQt), Thr157 (GIRKRPAtDDSSTQN).
  Evidence (PMID 12042314; Homo sapiens): Because Thr198-phosphorylated p27Kip1 was localized only in the cytoplasm, Akt might promote 14-3-3 binding to p27Kip1 by phosphorylation at Thr198, allowing its cytoplasmic localization and degradation.
  Evidence (PMID 18570873; Homo sapiens): Mtor may promote g1 progression in part through sgk1 activation and deregulate the cell cycle in cancers through both akt- and sgk-mediated p27 t157 phosphorylation and cytoplasmic p27 mislocalization.
12. AKT (protein family) down-regulates the activity of GSK3B by phosphorylation at Ser9 (SGRPRTTsFAESCKP).
  Evidence (PMID 23552696; Homo sapiens): Active AKT, a common mediator of cell survival signals induced by radiation through multiple intracellular signaling pathways,11, 12 suppresses apoptosis. AKT positively regulates cyclin D1 expression through inactivation of glycogen synthase kinase 3_ (GSK3_). The AKT-mediated phosphorylation of glycogen synthase kinase 3_ on serine9 decreases its kinase activity for Thr286 of cyclin D1, which inhibits the nuclear export and the cytoplasmic proteasomal degradation of cyclin D1
13. AKT (protein family) up-regulates the activity of MDM2 by phosphorylation at Ser188 (RKRHKSDsISLSFDE), Ser166 (SSRRRAIsETEENSD), Ser186 (RQRKRHKsDSISLSF).
  Evidence (PMID 15169778; Homo sapiens): Stabilization of mdm2 via decreased ubiquitination is mediated by protein kinase b/akt-dependent phosphorylationhere we show that pkb inhibits mdm2 self-ubiquitination via phosphorylation of mdm2 on ser(166) and ser(188)
  Evidence (PMID 15169778; Homo sapiens): Stabilization of mdm2 via decreased ubiquitination is mediated by protein kinase b/akt-dependent phosphorylation.
  Evidence (PMID 11504915; Homo sapiens): Mitogen-induced activation of phosphatidylinositol 3-kinase (pi3-kinase) and its downstream target, the akt/pkb serine-threonine kinase, results in phosphorylation of mdm2 on serine 166 and serine 186. Phosphorylation on these sites is necessary for translocation of mdm2 from the cytoplasm into the nucleus.Both akt expression and serum treatment induced phosphorylation of mdm2 at ser186.
14. CHEK2 (Serine/threonine-protein kinase Chk2) stabilizes TP53 [nuclear factor] by phosphorylation at Ser366 (PGGSRAHsSHLKSKK), Ser37 (NVLSPLPsQAMDDLM), Thr18 (EPPLSQEtFSDLWKL), Ser15 (PSVEPPLsQETFSDL), Ser378 (SKKGQSTsRHKKLMF), Ser20 (PLSQETFsDLWKLLP).
  Evidence (PMID 10673501; Homo sapiens, HeLa cell): Chk1/chk2 and atm/atr also phosphorylate the effector p53, increasing its stability.We Have demonstrated that the human homologs of the checkpoint kinases, chk1 and chk2/hcds1, phosphorylate at least three dna damage-inducible phosphorylation sites in p53.
  Evidence (PMID 15659650; Homo sapiens, LNCaP cell): The cell cycle checkpoint kinases CHK1 and CHK2 have been shown to phosphorylate multiple sites in the N-terminal domain of p53, consequently leading to p53 stabilization and activation. Phosphorylation of at least three of these sites, Ser366, Ser378, and Thr387, was induced by DNA damage.
  Evidence (PMID 10710310; Homo sapiens): Chk1/chk2 and atm/atr also phosphorylate the effector p53, increasing its stability.We Have demonstrated that the human homologs of the checkpoint kinases, chk1 and chk2/hcds1, phosphorylate at least three dna damage-inducible phosphorylation sites in p53.
  Evidence (PMID 10656682; Homo sapiens): Chk1/chk2 and atm/atr also phosphorylate the effector p53, increasing its stability.We Have demonstrated that the human homologs of the checkpoint kinases, chk1 and chk2/hcds1, phosphorylate at least three dna damage-inducible phosphorylation sites in p53.
  Evidence (PMID 17339337; Homo sapiens, B-lymphocyte): Chk1/chk2 and atm/atr also phosphorylate the effector p53, increasing its stability.We Have demonstrated that the human homologs of the checkpoint kinases, chk1 and chk2/hcds1, phosphorylate at least three dna damage-inducible phosphorylation sites in p53.
  Evidence (PMID 10801407; Homo sapiens): The tumour suppressor protein p53 is stabilised and activated in response to ionising radiation. This is known to depend on the kinase atm;recent results suggest atm acts via the downstream kinase chk2/hcds1, which stabilises p53 at least in part by direct phosphorylation of residue serine 20
  Evidence (PMID 17339337; Homo sapiens): Chk1/chk2 and atm/atr also phosphorylate the effector p53, increasing its stability. We have demonstrated that the human homologs of the checkpoint kinases, chk1 and chk2/hcds1, phosphorylate at least three dna damage-inducible phosphorylation sites in p53.
  Evidence (PMID 15659650; Homo sapiens): The cell cycle checkpoint kinases CHK1 and CHK2 have been shown to phosphorylate multiple sites in the N-terminal domain of p53, consequently leading to p53 stabilization and activation. Phosphorylation of at least three of these sites, Ser366, Ser378, and Thr387, was induced by DNA damage. On activation, both of these kinases also phosphorylate multiple sites in the p53 N-terminal domain. These include Ser15, Thr18, Ser20, and Ser37, which are all DNA-damageinducible sites
15. CHEK2 destabilizes CDC25A by phosphorylation at Ser124 (PALKRSHsDSLDHDI), Ser293 (GSTKRRKsMSGASPK), Ser279 (VLKRPERsQEESPPG), Ser178 (LFTQRQNsAPARMLS).
  Evidence (PMID 12676583; Homo sapiens; Phosphorylation is the signal for ubiquitination): We show that ir-induced destruction of cdc25a requires both atm and the chk2-mediated phosphorylation of cdc25a on serine 123. the basal turnover of cdc25a operating in unperturbed s phase required chk1-dependent phosphorylation of serines 123, 178, 278, and 292. Ir-induced acceleration of cdc25a proteolysis correlated with increased phosphate incorporation into these residues generated by a combined action of chk1 and chk2 kinases.
  Evidence (PMID 14559997; Homo sapiens; Phosphorylation is the signal for ubiquitination): The order and fidelity of cell cycle events in mammals is intimately linked to the integrity of the Chk1 kinase-Cdc25A phosphatase pathway. Chk1 phosphorylation targets Cdc25A for destruction and, as shown here, inhibits interactions between Cdc25A and its mitotic substrate cyclin B1-Cdk1. Phosphorylation of Cdc25A on serine 178 and threonine 507 facilitates 14-3-3 binding, and Chk1 phosphorylates both residues in vitro.
  Evidence (PMID 11298456; Homo sapiens; Phosphorylation is the signal for ubiquitination): We show that IR-induced destruction of Cdc25A requires both ATM and the Chk2-mediated phosphorylation of Cdc25A on serine 123.
16. CDKN1B (Cyclin-dependent kinase inhibitor 1B) down-regulates the activity of CyclinE/CDK2 (complex) by binding.
  Evidence (PMID 17409098; Homo sapiens): P27, an important cell cycle regulator, blocks the g(1)/s transition in cells by binding and inhibiting cdk2/cyclin a and cdk2/cyclin e complexes (cdk2/e).
17. GSK3B (Glycogen synthase kinase-3 beta) destabilizes SMAD3 by phosphorylation at Thr66 (NVNTKCItIPRSLDG).
  Evidence (PMID 18172167; Homo sapiens): Mechanistically, axin facilitates gsk3-beta-mediated phosphorylation of smad3 at thr66, which triggers smad3 ubiquitination and degradation.
18. GSK3B destabilizes CyclinD/CDK4 (complex) by phosphorylation; regulator modified by phosphorylation:Ser9.
  Evidence (PMID 23552696; Homo sapiens): Active AKT, a common mediator of cell survival signals induced by radiation through multiple intracellular signaling pathways,11, 12 suppresses apoptosis. AKT positively regulates cyclin D1 expression through inactivation of glycogen synthase kinase 3_ (GSK3_). The AKT-mediated phosphorylation of glycogen synthase kinase 3_ on serine9 decreases its kinase activity for Thr286 of cyclin D1, which inhibits the nuclear export and the cytoplasmic proteasomal degradation of cyclin D1
19. MDM2 (E3 ubiquitin-protein ligase Mdm2) destabilizes TP53 [nuclear factor] by ubiquitination.
  Evidence (PMID 22337874; Homo sapiens): The E3 ubiquitin ligase, MDM2, uses a dual-site mechanism to ubiquitinate and degrade the tumor suppressor protein p53, involving interactions with the N-terminal hydrophobic pocket and the acidic domain of MDM2.
  Evidence (PMID 23150757; Homo sapiens): Dual Roles of MDM2 in the Regulation of p53: Ubiquitination Dependent and Ubiquitination Independent Mechanisms of MDM2 Repression of p53 Activity
  Evidence (PMID 10935507; Homo sapiens): Many posttranslational modifications of p53, such as phosphorylation, dephosphorylation, acetylation and ribosylation, have been shown to occur following cellular stress. Some of these modifications may activate the p53 protein, interfere with MDM2 binding and/or dictate cellular localization of p53.
20. TP53 (Cellular tumor antigen p53) [nuclear factor] increases the expression of CDKN1A by transcriptional regulation.
  Evidence (PMID 7566157; Homo sapiens): The p21 gene is under the transcriptional control of p53 (ref. 5), suggesting that p21 might promote p53-dependent cell cycle arrest or apoptosis. p21cip1 is a cyclin-dependent kinase (cdk) inhibitor that is transcriptionally activated by p53 in response to dna damage. p53 then transcriptionally upregulates the expression of target genes, of which p21 is critical for inhibiting g1/s entry.
  Evidence (PMID 8242752; Homo sapiens, brain): The ability of p53 to activate transcription from specific sequences suggests that genes induced by p53 may mediate its biological role as a tumor suppressor. Using a subtractive hybridization approach, we identified a gene, named WAF1, whose induction was associated with wild-type but not mutant p53 gene expression in a human brain tumor cell line. The WAF1 gene was localized to chromosome 6p21.2, and its sequence, structure, and activation by p53 was conserved in rodents.
  Evidence (PMID 21524151; Homo sapiens): P53 then transcriptionally upregulates the expression of target genes, of which p21 is critical for inhibiting G1/S entry.
21. CDC25A (M-phase inducer phosphatase 1) up-regulates the activity of CyclinE/CDK2 (complex) by dephosphorylation.
  Evidence (PMID 11154267; Homo sapiens, MCF-7 cell): Cyclin E-Cdk2 complexes from p16INK4a-expressing MCF-7 cells are activated in vitro and in vivo by Cdc25A
22. CDC25A up-regulates the activity of CyclinD/CDK4 (complex) by dephosphorylation.
  Evidence (PMID 23429262; Homo sapiens, HEK-293 cell): We show that the miRNA-induced silencing of CDC25A increases the tyrosine phosphorylation status of CDK4/6 cyclin-dependent kinases which, in turn, abolishes CDK4/6 capacity to associate with D-type cyclins. This prevents CDK4/6 kinases' activation, impairs downstream events such as cyclin E stimulation and sequesters cells in early G1.
23. CDKN1A (Cyclin-dependent kinase inhibitor 1) down-regulates the activity of CyclinE/CDK2 (complex) by binding.
  Evidence (PMID 11154267; Homo sapiens, MCF-7 cell): Overexpression of p16INK4a in cells with functional pRb results in inhibition of both Cdk4- and Cdk6-associated kinase activity and pRb phosphorylation, with subsequent cell cycle arrest (46, 50). In addition, inhibition of D cyclin-Cdk4 complex formation by p16INK4a prevents sequestration of p21Cip1 and p27Kip1 by these complexes in early G1, leading to suppression of cyclin E-Cdk2 activity
24. CDKN1A up-regulates the activity of RB1 (indirect).
  Evidence (PMID 10439039; Homo sapiens): P21 may inhibit cell cycle progression by preventing the phosphorylation of prb.
25. SMAD3 (SMAD family member 3) represses the expression of MYC [nuclear factor] by transcriptional regulation.
  Evidence (PMID 11689553; Homo sapiens): Down-regulation of c-Myc is a critical event for growth inhibition induced by transforming growth factor-β (TGF-β) and is frequently impaired in cancer cells. We determined a Smad-responsive element in the c-mycpromoter.
  Evidence (PMID 14993291; Homo sapiens): Smad3 is required for both tgf-beta-induced repression of c-myc and subsequent growth arrest in keratinocytes
26. CyclinE/CDK2 (complex: CCNE2, CDK2) up-regulates G1/S_transition (phenotype) (indirect).
  Evidence (PMID 21524151; Homo sapiens): In its hypophosphorylated state, pRb binds transcription factors of the E2F family which are required for cell cycle progression. As the level of CyclinD/Cdk4/6 complexes increases, pRb becomes phosphorylated and progression through G1 occurs. At a critical level of phosphorylation, E2F is released from pRb. This activates the transcription of CyclinE which complexes with Cdk2 to fully release pRb repression by further phosphorylation, establishing a positive feedback loop. E2F further promotes the transcription of S-phase genes. Thus, CyclinD/Cdk4/6 and CyclinE/Cdk2 together regulate S-phase entry via phosphorylating pRb, which controls pRb binding to E2F
27. CyclinE/CDK2 (complex) down-regulates the activity of RB1 by phosphorylation at Ser608 (TAADMYLsPVRSPKK).
  Evidence (PMID 10207050; C-33A cell): In the present assay, ΔP3,4HA repressed E2F-mediated transcription similarly to wild-type pRB, suggesting that phosphorylation at other sites on ΔP3,4HA can disrupt its interaction with E2F and that these two sites are not sufficient to regulate E2F binding on DNA. This result is consistent with another report which showed that mutation of the human sites 8 and 9 (human Ser608 and Ser612) repressed E2F-mediated transcription to the same level as wild-type pRB (2).   Surprisingly, no one CDK site regulated the interaction of pRB with E2F when E2F was bound to DNA. Instead, disruption of transcriptional repression resulted from accumulation of phosphate groups on the RB molecule.
28. CyclinD/CDK4 (complex: CDK4, CCND1) down-regulates the activity of RB1 by phosphorylation at Thr5 (tPRKTAAT), Ser780 (STRPPTLsPIPHIPR), Ser788 (PIPHIPRsPYKFPSS), Ser795 (SPYKFPSsPLRIPGG), Thr356 (DSFETQRtPRKSNLD), Thr826 (LPTPTKMtPRSRILV).
  Evidence (PMID 9139732; in vitro): In summary, we have shown evidence that CDK4-cyclin D1 phosphorylates Thr5, Ser249, Thr252, Thr356, Thr373, Ser788, Ser795, Ser807, Ser811, and Thr826 of pRB.
  Evidence (PMID 23336272; Homo sapiens, breast cancer cell): Cyclin d1 is known to activate cdk4, which then phosphorylates the rb protein, leading to cell cycle progression.
  Evidence (PMID 9139732; Homo sapiens): We demonstrate that phosphorylation by either cdk2-cyclin a, which phosphorylates t821, or cdk4-cyclin d1, which phosphorylates threonine 826, can disable prb for subsequent binding of an lxcxe protein.
29. RB1 (Retinoblastoma-associated protein) down-regulates G1/S_transition (phenotype) (indirect).
  Evidence (PMID 21524151; Homo sapiens): In its hypophosphorylated state, pRb binds transcription factors of the E2F family which are required for cell cycle progression. As the level of CyclinD/Cdk4/6 complexes increases, pRb becomes phosphorylated and progression through G1 occurs. At a critical level of phosphorylation, E2F is released from pRb. This activates the transcription of CyclinE which complexes with Cdk2 to fully release pRb repression by further phosphorylation, establishing a positive feedback loop. E2F further promotes the transcription of S-phase genes. Thus, CyclinD/Cdk4/6 and CyclinE/Cdk2 together regulate S-phase entry via phosphorylating pRb, which controls pRb binding to E2F
30. RB1 up-regulates Cell_cycle_block (phenotype) (indirect).
  Evidence (PMID 21524151; Homo sapiens): Consistent with this, the magnitude of the response (i.e. the fraction of cells undergoing arrest) appears to diminish the closer the cells are to the time of S-phase entry. The existence of a time gap between full pRb phosphorylation and S-phase entry is also consistent with the notion that E2F, once released from pRb, transcriptionally activates factors needed for S-phase entry, a process which likely requires a significant amount of time.
31. RB1 down-regulates the activity of E2F1 [nuclear factor] by binding.
  Evidence (PMID 8255752; Homo sapiens): E2f binds rb. E2f activation domain is the target for rb-induced repression. Rb can silence the 57 residue e2f activation domain. Rb can mask e2f residues involved in the activation process, possibly by mimicking a component of the transcriptional machinery
32. MYC (Myc proto-oncogene protein) [nuclear factor] represses the expression of CDKN1B by transcriptional regulation (indirect).
  Evidence (PMID 11313917; Homo sapiens, breast cancer cell, T-lymphocyte, muscle, smooth muscle): P27(kip1) gene is a target of transcriptional repression by c-myc.
33. MYC [nuclear factor] increases the expression of CDC25A by transcriptional regulation.
  Evidence (PMID 11154267; Homo sapiens): Expression of Cdc25A is transcriptionally regulated by Myc and E2F-1 , both of which are expressed in MCF-7 cells in response to estrogen
34. MYC [nuclear factor] represses the expression of CDKN1A by transcriptional regulation.
  Evidence (PMID 12835716; Homo sapiens): C-myc also directly represses transcription of cdk kinase inhibitors including p27kip1, p21cip1, p15ink4b and p16ink4a
35. MYC [nuclear factor] represses the expression of CDKN2A by transcriptional regulation.
  Evidence (PMID 12835716; Homo sapiens): C-myc also directly represses transcription of cdk kinase inhibitors including p27kip1, p21cip1, p15ink4b and p16ink4a
36. G1/S_transition (phenotype) up-regulates DNA_replication (phenotype) (indirect).
  Evidence (PMID 21524151; Homo sapiens): In addition to the successive phosphorylation of pRb by active Cyclin/Cdk complexes, other factors can also impact upon S-phase entry Subsequently, the initiation of replication requires the formation of a pre-initiation complex (pre-IC) that is initiated by phosphorylation of Mcm2-7 by CyclinE/Cdk2 and DDK (Dbf4- and Drf1-dependent kinase) and recruitment of Cdc45 onto the chromatin (Figure 1). This recruitment is thought to be the critical step for the activation of the Mcm2-7 helicase activity and replication initiation. Finally, unwinding of the chromatin enables DNA-polymerase _ to initiate DNA synthesis and DNA-polymerase _ to continue replication
37. CDKN2A (Cyclin-dependent kinase inhibitor 2A) down-regulates the activity of CyclinD/CDK4 (complex) by binding.
  Evidence (PMID 11154267; Homo sapiens): Overexpression of p16INK4a in cells with functional pRb results in inhibition of both Cdk4- and Cdk6-associated kinase activity and pRb phosphorylation, with subsequent cell cycle arrest (46, 50). In addition, inhibition of D cyclin-Cdk4 complex formation by p16INK4a prevents sequestration of p21Cip1 and p27Kip1 by these complexes in early G1, leading to suppression of cyclin E-Cdk2 activity
  Evidence (PMID 8891723; Homo sapiens): The first group, including p16ink4a, p15ink4b,p18ink4cand p19ink4d, is specific for the g1 cdks,cdk4and cdk6, inhibiting the kinase activity of cyclin d/cdk4-cdk6 complexes on prb.
38. E2F1 (Transcription factor E2F1) [nuclear factor] increases the expression of CDC25A by transcriptional regulation (indirect).
  Evidence (PMID 11154267; Homo sapiens, MCF-7 cell): Expression of Cdc25A is transcriptionally regulated by Myc and E2F-1 , both of which are expressed in MCF-7 cells in response to estrogen
39. E2F1 [nuclear factor] increases the expression of CyclinE/CDK2 (complex) by transcriptional regulation (indirect).
  Evidence (PMID 8649818; Homo sapiens): We have found that cell cycle regulation of cyclin E transcription is mediated by E2F binding sites present in the promoter. The activity of this promoter can be regulated negatively by pRB.
40. E2F1 [nuclear factor] up-regulates G1/S_transition (phenotype) (indirect).
  Evidence (PMID 21524151; Homo sapiens): In its hypophosphorylated state, pRb binds transcription factors of the E2F family which are required for cell cycle progression. As the level of CyclinD/Cdk4/6 complexes increases, pRb becomes phosphorylated and progression through G1 occurs. At a critical level of phosphorylation, E2F is released from pRb. This activates the transcription of CyclinE which complexes with Cdk2 to fully release pRb repression by further phosphorylation, establishing a positive feedback loop. E2F further promotes the transcription of S-phase genes. Thus, CyclinD/Cdk4/6 and CyclinE/Cdk2 together regulate S-phase entry via phosphorylating pRb, which controls pRb binding to E2F

Genes: AKT1, AKT2, AKT3, ATM, ATR, CCND1, CCNE2, CDC25A, CDK2, CDK4, CDKN1A, CDKN1B, CDKN2A, CHEK2, E2F1, GSK3B, MDM2, MYC, RB1, SMAD3, TP53

Pathway: Cell cycle: G1/S phase transition
SIGNOR pathway: SIGNOR-G1-S_trans

Cell cycle progression is a tightly regulated process that depends on the expression and activation of positive and negative regulators of the cell cycle machinery. The primary G1/S cell cycle checkpoint controls the commitment through the G1 phase to enter into the DNA synthesis S phase. Before the passage of the restriction point, activation of CCND- and CCNE-dependent CDKs initiates a sequence of events that eventually leads to the initiation of a full cell cycle. Under favorable growth conditions, CDK4/6 associate with CCNDs, phosphorylate and inactivate pRB, allowing the release of E2F and the transcription of its target genes. Under stress conditions (e,g DNA damage), the activity of CDKs can be blocked by natural inhibitors, CKI, belonging either to the INK4 or the CIP families, resulting in cell cycle arrest.